Pathway: molybdopterin biosynthesis
Organism: Salmonella paratyphi A (strain AKU_12601)

Class: Cofactor biosynthesis

Member: GTP 3',8-cyclase, gene moaA (SSPA1819), UniProt B5BC24, EC 4.1.99.22
  GTP + AH2 + S-adenosyl-L-methionine = (8S)-3',8-cyclo-7,8-dihydroguanosine 5'-triphosphate + 5'-deoxyadenosine + L-methionine + A + H(+) [RHEA:49576]
  Cofactors: [4Fe-4S] cluster
  Evidence for the pathway: by sequence model
Member: Cyclic pyranopterin monophosphate synthase, gene moaC (SSPA1817), UniProt B5BC22, EC 4.6.1.17
  (8S)-3',8-cyclo-7,8-dihydroguanosine 5'-triphosphate = cyclic pyranopterin phosphate + diphosphate [RHEA:49580]
  Function: Catalyzes the conversion of (8S)-3',8-cyclo-7,8-dihydroguanosine 5'-triphosphate to cyclic pyranopterin monophosphate (cPMP).
  Evidence for the pathway: by sequence model
